Mitochondrial pathway: Vitamin B12 metabolism
Species: Mus musculus
Database: MitoCarta3.0 (Rath et al. 2021, PMID:33174596)
Parent terms: is a Vitamin metabolism

Members (4):
- Mmaa (methylmalonic aciduria (cobalamin deficiency) type A): (matrix)
- Mmut (methylmalonyl-Coenzyme A mutase): (matrix)
- Mmab (methylmalonic aciduria (cobalamin deficiency) cblB type homolog (human)): (matrix)
- Mmadhc (methylmalonic aciduria (cobalamin deficiency) cblD type, with homocystinuria): (matrix)
